The Wnt/Beta-catenin signaling pathway in renal cell carcinoma (RCC)
Wnt Signaling in Renal Cell Carcinoma. Qi Xu, et al. Cancers (Basel). 2016 Jun;8(6):57. PMC4931622, F1

Schematic representation of the Wnt/β-catenin signaling pathway in renal cell carcinoma (RCC). Wnts binding to its receptors from the Frizzled family stimulates the canonical signaling pathway. The downregulation of Wnts and its co-receptor LRP5/6 antagonists by gene mutation, deletion and promotor hypermethylation also induces the Wnt/β-catenin signaling pathway in RCC. Upon the activation of the pathway, GSK3 kinase activity is inhibited, and the destruction complex becomes disrupted. This allows β-catenin accumulation in the cytoplasm and its localization to the nucleus, which activates Wnts target genes’ transcription. Upregulation of the Wnt/β-catenin signaling pathway increased the expression of the oncogenes in RCC, such as c-Myc and Cyclin D1. The VHL/HIF pathway is regulated by the Wnt/β-catenin signaling pathway in RCC. The tumor suppressor gene VHL can be silenced by mutation, deletion and promotor hypermethylation. LRP5/6: LDL receptor-related proteins 5 and 6; GSK3: glycogen synthase kinase 3; TCF/LEF: T-cell factor/lymphoid enhancing factor; VHL: von Hippel-Lindau.

Automatic matches of the figure's words to Homo sapiens gene names (unchecked): IGFBP4, WIF1, APC, GSK3B, CTNNB1, VHL, CCND1
